Curated chemical-gene interactions, Comparative Toxicogenomics Database
Organism: Mus musculus

The compound results in increased expression of mRNA:
- Abca1, Nr1h3, Ppara, Ppard, Pparg (PMID 19201410)
- Acox1, Cpt1a, Fabp1 (PMID 16574099)
- Ppargc1a (PMID 17275789)

The compound results in decreased expression of mRNA:
- Ccl2, Il1b, Il6, Nfkb1, Tgfb1, Tnf (PMID 16574099)

The compound results in increased expression of protein:
- Abca1 (PMID 19201410)

The compound results in increased activity of protein:
- Nfe2l2 (PMID 30114225)

The compound results in decreased activity of protein:
- Stat5b (PMID 30114225)

Interactions in context:
- the compound promotes the reaction [APOA1 protein results in increased secretion of Lipids] (PMID 19201410)
- the compound inhibits the reaction [Palmitates results in increased expression of CCL2 mRNA] (PMID 21966476)
- the compound inhibits the reaction [TNF protein results in increased expression of CCL2 mRNA] (PMID 21966476)
- NR1H3 protein affects the susceptibility to the compound (PMID 19201410)
- PPARA protein affects the susceptibility to the compound (PMID 19201410)
- 4-chloro-N-(2-((5-trifluoromethyl-2-pyridyl)sulfonyl)ethyl)benzamide inhibits the reaction [the compound results in increased expression of PPARD mRNA] (PMID 20516370)
- the compound binds to and results in increased activity of PPARD protein (PMID 18292206, 21966476)
- [the compound co-treated with PPARD protein] results in increased expression of PPARGC1A mRNA (PMID 17275789)

Compound: GW 501516 (MeSH C425931)
